apilimod
Homo sapiens, Comparative Toxicogenomics Database, MeSH C504227

Apilimod results in decreased expression of mRNA:
- CXCL8, IFNG, IL12B, IL17A, IL23A, KRT16, NOS2, TNF (PMID 21348542)

Apilimod results in increased expression of protein:
- MAP1LC3A, NBR1, SQSTM1, WIPI2 (PMID 27438886)

Apilimod results in increased expression of mRNA:
- IL10 (PMID 21348542)

Apilimod binds to protein:
- PIKFYVE (PMID 28104689)

Apilimod results in decreased activity of protein:
- PIKFYVE (PMID 27438886)

Apilimod affects the localization of protein:
- TFEB (PMID 28350209)

Interactions in context:
- [[apilimod results in decreased activity of PIKFYVE protein] which results in increased expression of ATF3 protein] inhibits the reaction [IRF7 protein results in increased expression of IFNB1 mRNA] (PMID 24600036)
- CLCN7 protein affects the susceptibility to apilimod (PMID 28104689, 28350209)
- apilimod inhibits the reaction [[IFNG protein co-treated with Lipopolysaccharides] results in increased secretion of IL10 protein] (PMID 17053051)
- apilimod inhibits the reaction [[IFNG protein co-treated with Lipopolysaccharides] results in increased secretion of [IL12A protein binds to IL12B protein]] (PMID 17053051)
- apilimod inhibits the reaction [[IFNG protein co-treated with Lipopolysaccharides] results in increased secretion of IL12B protein] (PMID 23890009)
- apilimod inhibits the reaction [[IFNG protein co-treated with Lipopolysaccharides] results in increased secretion of [IL23A protein binds to IL12B protein]] (PMID 17053051)
- apilimod inhibits the reaction [[IFNG protein co-treated with Lipopolysaccharides] results in increased secretion of IL6 protein] (PMID 17053051)
- OSTM1 protein affects the susceptibility to apilimod (PMID 28104689, 28350209)
- apilimod binds to and results in decreased activity of PIKFYVE protein (PMID 23890009)
- PIKFYVE protein mutant form results in decreased susceptibility to apilimod (PMID 28104689)
- SNX10 protein affects the susceptibility to apilimod (PMID 28104689, 28350209)
- apilimod results in decreased phosphorylation of and affects the localization of TFEB protein (PMID 28104689)
- TFEB protein affects the susceptibility to apilimod (PMID 28350209)
- TFEB protein results in increased susceptibility to apilimod (PMID 28104689)

Effects on cell and tissue processes:
- apilimod results in decreased autophagy, in Cell Line, Tumor (PMID 28104689)
- apilimod affects B cell homeostasis, in Skin, B-Lymphocytes (PMID 21348542)
- apilimod affects eosinophil homeostasis, in Skin, Eosinophils (PMID 21348542)
- apilimod inhibits the reaction [[IFNG protein co-treated with Lipopolysaccharides] results in increased interleukin-10 production], in Leukocytes, Mononuclear (PMID 17053051)
- apilimod inhibits the reaction [[IFNG protein co-treated with Lipopolysaccharides] results in increased interleukin-12 production], in Leukocytes, Mononuclear (PMID 17053051)
- apilimod inhibits the reaction [[IFNG protein co-treated with Lipopolysaccharides] results in increased interleukin-23 production], in Leukocytes, Mononuclear (PMID 17053051)
- apilimod inhibits the reaction [[IFNG protein co-treated with Lipopolysaccharides] results in increased interleukin-6 production], in Leukocytes, Mononuclear (PMID 17053051)
- apilimod results in decreased lysosome organization, in Cell Line, Tumor, Lysosomes (PMID 28104689, 28350209)
- apilimod results in increased multivesicular body assembly, in PC-3 Cells, Multivesicular Bodies (PMID 27438886)
- apilimod results in increased negative regulation of cell population proliferation, in Cell Line, Tumor (PMID 28104689)
- apilimod results in increased negative regulation of dendritic cell chemotaxis, in Skin, Dendritic Cells (PMID 21348542)
- apilimod results in increased negative regulation of T cell extravasation, in Skin, T-Lymphocytes (PMID 21348542)
- apilimod results in increased negative regulation of T-helper 17 type immune response, in Skin, Th17 Cells (PMID 21348542)
- apilimod results in increased negative regulation of T-helper 1 cell cytokine production, in Skin, Th1 Cells (PMID 21348542)
- apilimod affects neutrophil homeostasis, in Skin, Neutrophils (PMID 21348542)
- apilimod results in decreased phagosome-lysosome fusion, in Neutrophils (PMID 28779020)
- apilimod inhibits the reaction [[PIKFYVE protein results in increased phosphatidylinositol 5-phosphate biosynthetic process] which results in increased chemical synthesis of phosphatidylinositol 5-phosphate], in HEK293 Cells (PMID 30240452)
- [apilimod results in decreased activity of PIKFYVE protein] which results in increased positive regulation of exosomal secretion, in PC-3 Cells, Exosomes (PMID 27438886)
- apilimod inhibits the reaction [N-Formylmethionine Leucyl-Phenylalanine results in increased positive regulation of neutrophil chemotaxis], in Neutrophils (PMID 28779020)
- apilimod affects T cell homeostasis, in Skin, T-Lymphocytes (PMID 21348542)
- apilimod results in decreased viral entry into host cell, in Macrophages (PMID 28403145)
- apilimod results in decreased viral entry into host cell, in Astrocytes, Cell Line (PMID 32764148)
- PIKFYVE protein affects the reaction [apilimod results in decreased viral entry into host cell], in Macrophages (PMID 28403145)
- apilimod results in decreased viral life cycle, in Induced Pluripotent Stem Cells, Alveolar Epithelial Cells (PMID 32707573)
- apilimod results in decreased viral life cycle, in Lung, Cells, Cultured (PMID 32707573)
- [camostat co-treated with apilimod] results in decreased viral life cycle, in Caco-2 Cells (PMID 35165389)
